GRIA2 (glutamate receptor, ionotropic, AMPA 2)
Signalling relations curated in SPIKE. Organism: Homo sapiens.

- Upstream: ATM regulates (effect not stated) GRIA2 by phosphorylation. Shelly
- Upstream: AP-1_I activates (+) GRIA2 by transcription regulation [Myers 1999, PMID 10331083] [Kelz 1999, PMID 10499584]
- Interacts with: NSF (IP) [PMID 16724110]